Simplexvirus neurovirulence factor ICP34.5
KEGG ortholog K19437
Symbol: RL1

Pathways:
- Herpes simplex virus 1 infection (map05168)

Networks:
- Herpes simplex virus 1 (HSV-1) (nt06168)
- RLR signaling (nt06519)
- HSV ICP34.5 to TBK1 signaling pathway (N00567)
- HSV ICP34.5 to PKR-eIF2alpha signaling pathway (N00572)

Functional classification:
- KEGG Orthology (KO) > Brite Hierarchies > Viral protein families > Viral proteins
- Viral proteins > dsDNA viruses > Human herpes simplex virus 1/2

References:
- Brown SM et al. Cell type and cell state determine differential in vitro growth of non-neurovirulent ICP34.5-negative herpes simplex virus types 1 and 2. J Gen Virol 75 ( Pt 9):2367-77 (1994) PMID:8077935
- Manivanh R et al. Role of Herpes Simplex Virus 1 gamma34.5 in the Regulation of IRF3 Signaling. J Virol 91:e01156-17 (2017) doi:10.1128/JVI.01156-17
